3-benzoylpyridine
Oncorhynchus mykiss, Comparative Toxicogenomics Database, MeSH C040916

3-benzoylpyridine results in decreased activity of protein:
- ACHE, CAT (PMID 35272586)

3-benzoylpyridine results in increased expression of protein:
- CASP3 (PMID 35272586)

3-benzoylpyridine results in increased activity of protein:
- MPO (PMID 35272586)

Effects on cell and tissue processes:
- 3-benzoylpyridine results in decreased arylesterase activity, in Brain (PMID 35272586)
- 3-benzoylpyridine results in decreased arylesterase activity, in Liver (PMID 35272586)
- 3-benzoylpyridine results in decreased arylesterase activity, in Gills (PMID 35272586)
- 3-benzoylpyridine results in decreased arylesterase activity, in Blood (PMID 35272586)
- 3-benzoylpyridine results in increased detection of oxidative stress, in Brain (PMID 35272586)
- 3-benzoylpyridine results in increased detection of oxidative stress, in Liver (PMID 35272586)
- 3-benzoylpyridine results in increased detection of oxidative stress, in Gills (PMID 35272586)
- 3-benzoylpyridine results in increased detection of oxidative stress, in Blood (PMID 35272586)
- [3-benzoylpyridine results in increased detection of oxidative stress] which results in increased abundance of 8-Hydroxy-2'-Deoxyguanosine, in Brain (PMID 35272586)
- [3-benzoylpyridine results in increased detection of oxidative stress] which results in increased abundance of 8-Hydroxy-2'-Deoxyguanosine, in Liver (PMID 35272586)
- [3-benzoylpyridine results in increased detection of oxidative stress] which results in increased abundance of 8-Hydroxy-2'-Deoxyguanosine, in Gills (PMID 35272586)
- [3-benzoylpyridine results in increased detection of oxidative stress] which results in increased abundance of 8-Hydroxy-2'-Deoxyguanosine, in Blood (PMID 35272586)
- [3-benzoylpyridine results in increased detection of oxidative stress] which results in increased abundance of Malondialdehyde, in Brain (PMID 35272586)
- [3-benzoylpyridine results in increased detection of oxidative stress] which results in increased abundance of Malondialdehyde, in Liver (PMID 35272586)
- [3-benzoylpyridine results in increased detection of oxidative stress] which results in increased abundance of Malondialdehyde, in Gills (PMID 35272586)
- [3-benzoylpyridine results in increased detection of oxidative stress] which results in increased abundance of Malondialdehyde, in Blood (PMID 35272586)
- 3-benzoylpyridine results in decreased glutathione peroxidase activity, in Brain (PMID 35272586)
- 3-benzoylpyridine results in decreased glutathione peroxidase activity, in Liver (PMID 35272586)
- 3-benzoylpyridine results in decreased glutathione peroxidase activity, in Blood (PMID 35272586)
- 3-benzoylpyridine results in increased glutathione peroxidase activity, in Gills (PMID 35272586)
- 3-benzoylpyridine results in increased micronucleus organization, in Erythrocytes (PMID 35272586)
- 3-benzoylpyridine results in decreased superoxide dismutase activity, in Brain (PMID 35272586)
- 3-benzoylpyridine results in decreased superoxide dismutase activity, in Liver (PMID 35272586)
- 3-benzoylpyridine results in decreased superoxide dismutase activity, in Blood (PMID 35272586)
- 3-benzoylpyridine results in increased superoxide dismutase activity, in Gills (PMID 35272586)
